Regulator: ACSS2 (acyl-CoA synthetase short chain family member 2)
Species: Homo sapiens
Database: CollecTRI2
Regulator class: transcription cofactor
Content: signed links from curated resources and from text mining of abstracts (ExTRI2); counts in brackets are statements of an increase or a decrease

Activated targets (27):
- BMP2 (bone morphogenetic protein 2): ExTRI2; PMID 23840832
- PPM1D (protein phosphatase, Mg2+/Mn2+ dependent 1D): SIGNOR (2 up, 0 down); PMID 28552616
- FASN (fatty acid synthase): ExTRI2; PMID 28407230
- PLIN2 (perilipin 2): ExTRI2; PMID 28407230
- LIPE (lipase E, hormone sensitive type): ExTRI2; PMID 28407230
- BECN1 (beclin 1): SIGNOR (2 up, 0 down); PMID 28552616
- GBA1 (glucosylceramidase beta 1): SIGNOR (2 up, 0 down); PMID 28552616
- PNPLA2 (patatin like domain 2, triacylglycerol lipase): ExTRI2; PMID 28407230
- SLC39A4 (solute carrier family 39 member 4): ExTRI2 (2 up, 0 down); PMID 35777482
- PCNA (proliferating cell nuclear antigen): ExTRI2; PMID 31638228
- CPT1A (carnitine palmitoyltransferase 1A): ExTRI2 (2 up, 0 down); PMID 34035164, 28407230
- BDNF (brain derived neurotrophic factor): ExTRI2; PMID 37914710
- ACACA (acetyl-CoA carboxylase alpha): ExTRI2; PMID 28407230
- GUSB (glucuronidase beta): SIGNOR (2 up, 0 down); PMID 28552616
- MSX2 (msh homeobox 2): ExTRI2; PMID 23840832
- DGAT2 (diacylglycerol O-acyltransferase 2): ExTRI2; PMID 28407230
- EPO (erythropoietin): ExTRI2; PMID 25108527
- MAP1LC3B (microtubule associated protein 1 light chain 3 beta): SIGNOR (2 up, 0 down); PMID 28552616
- PLIN3 (perilipin 3): ExTRI2; PMID 28407230
- SCD (stearoyl-CoA desaturase): ExTRI2; PMID 28407230
- CTSA (cathepsin A): SIGNOR (2 up, 0 down); PMID 28552616
- GPAM (glycerol-3-phosphate acyltransferase, mitochondrial): ExTRI2; PMID 28407230
- SNAI1 (snail family transcriptional repressor 1): ExTRI2 (3 up, 0 down); PMID 32458971
- IL1B (interleukin 1 beta): ExTRI2; PMID 31338007
- LAMP1 (lysosome associated membrane protein 1): ExTRI2, SIGNOR (4 up, 1 down); PMID 28552616, 29444517
- DGAT1 (diacylglycerol O-acyltransferase 1): ExTRI2; PMID 28407230
- GPAT4 (glycerol-3-phosphate acyltransferase 4): ExTRI2; PMID 28407230

Repressed targets (7):
- CA9 (carbonic anhydrase 9): ExTRI2; PMID 36707625
- CYP26A1 (cytochrome P450 family 26 subfamily A member 1): ExTRI2; PMID 31283017
- HBA2 (hemoglobin subunit alpha 2): ExTRI2; PMID 18932070
- HOXA1 (homeobox A1): ExTRI2; PMID 31283017
- IFNG (interferon gamma): ExTRI2 (0 up, 2 down); PMID 9256185
- IL6 (interleukin 6): ExTRI2 (0 up, 2 down); PMID 9256185
- PTGS2 (prostaglandin-endoperoxide synthase 2): ExTRI2; PMID 34584553

Targets with no sign in the literature, given a positive sign by the database's default rules (6):
- SIRT1 (sirtuin 1): ExTRI2; PMID 36862715
- ATG5 (autophagy related 5): ExTRI2; PMID 33486244
- EPAS1 (endothelial PAS domain protein 1): ExTRI2; PMID 36862715
- AZGP1 (alpha-2-glycoprotein 1, zinc-binding): ExTRI2; PMID 22442679
- IL10 (interleukin 10): ExTRI2; PMID 9256185
- CREBBP (CREB binding lysine acetyltransferase): ExTRI2; PMID 36862715
